# L-threonine---[L-threonyl-carrier protein] ligase
EC 6.2.1.70
Class: Ligases > Forming carbon-sulfur bonds > Acid-thiol ligases
Systematic name: L-threonine:[L-threonyl-carrier protein] ligase (AMP-forming)
Also called: dhbF (gene name); pmsD (gene name); syrB1 (gene name)

## Reaction
* ATP + L-threonine + holo-[L-threonyl-carrier protein] = AMP + diphosphate + L-threonyl-[L-threonyl-carrier protein] (overall reaction)
* (1a) ATP + L-threonine = diphosphate + (L-threonyl)adenylate
* (1b) (L-threonyl)adenylate + holo-[L-threonyl-carrier protein] = AMP + L-threonyl-[L-threonyl-carrier protein]

## Reactions in KEGG
* (L-Threonyl)adenylate + Peptidyl-carrier protein <=> AMP + L-Threonyl-[L-threonyl-carrier protein] (R12773)
* ATP + L-Threonine + Peptidyl-carrier protein <=> AMP + Diphosphate + L-Threonyl-[L-threonyl-carrier protein] (R12774)
* ATP + L-Threonine <=> Diphosphate + (L-Threonyl)adenylate (R12772)

## Substrates
* ATP; L-threonine; holo-[L-threonyl-carrier protein]; (L-threonyl)adenylate

## Products
* AMP; diphosphate; L-threonyl-[L-threonyl-carrier protein]; (L-threonyl)adenylate

## Comment
* The adenylation domain of the enzyme catalyses the activation of L-threonine to (L-threonyl)adenylate, followed by the transfer of the activated compound to the free thiol of a phosphopantetheine arm of a peptidyl-carrier protein domain. The peptidyl-carrier protein domain may be part of the same protein (as in the case of DhbF in bacillibactin biosynthesis), or of a different protein (as in the case of PmsD in pseudomonine biosynthesis). This activity is often found as part of a larger non-ribosomal peptide synthase.

## Orthologs
* L-threonine---[L-threonyl-carrier protein] ligase (syrB1, K16126)

## History
* EC 6.2.1.70 created 2021

## References
* Vaillancourt FH et al. SyrB2 in syringomycin E biosynthesis is a nonheme FeII alpha-ketoglutarate- and O2-dependent halogenase. Proc Natl Acad Sci U S A 102:10111-6 (2005) PMID:16002467
* Sattely ES and Walsh CT. A latent oxazoline electrophile for N-O-C bond formation in pseudomonine biosynthesis. J Am Chem Soc 130:12282-4 (2008) PMID:18710233
